ODC1 (SGD:S000006055)
GO-CAM causal activity model. Organism: Saccharomyces cerevisiae S288C.

Annotated activities:
- ODC1 has dicarboxylic acid transmembrane transporter activity [direct assay: PMID 11013234]
- ODC1 acts in mitochondrial transport [direct assay: PMID 11013234]
Other statements:
- ODC1 (located in mitochondrial inner membrane) [direct assay: PMID 11013234]
- ODC1 (located in mitochondrion) [direct assay: PMID 9178508]